Ortholog: nitrilase
KEGG ortholog K01501
EC: 3.5.5.1

## Reactions catalysed
Nitrile + 2 H2O <=> Carboxylate + Ammonia (R00540)
gamma-Amino-gamma-cyanobutanoate + 2 H2O <=> Glutamate + Ammonia (R01887)
3-Indoleacetonitrile + 2 H2O <=> Indole-3-acetate + Ammonia (R03093)
alpha-Aminopropiononitrile + 2 H2O <=> Alanine + Ammonia (R03542)
Benzonitrile + 2 H2O <=> Benzoate + Ammonia (R05591)
Phenylacetonitrile + 2 H2O <=> Phenylacetic acid + Ammonia (R07855)

## Pathways
Tryptophan metabolism (map00380)
Cyanoamino acid metabolism (map00460)
Aminobenzoate degradation (map00627)
Styrene degradation (map00643)
Nitrogen metabolism (map00910)
Metabolic pathways (map01100)
Microbial metabolism in diverse environments (map01120)

## Functional classification
Enzymes > 3. Hydrolases > 3.5  Acting on carbon-nitrogen bonds, other than peptide bonds > 3.5.5  In nitriles > 3.5.5.1  nitrilase

## Genes in model organisms
Caenorhabditis elegans (nematode): nit-1
Saccharomyces cerevisiae (budding yeast): NIT1
Arabidopsis thaliana (thale cress): NIT2, NIT1, NIT3
Synechocystis sp. PCC 6803: merR

## Cross-references
COG: COG0388
GO: 0000257

## References
Zhu D et al. A new nitrilase from Bradyrhizobium japonicum USDA 110. Gene cloning, biochemical characterization and substrate specificity. J Biotechnol 133:327-33 (2008) doi:10.1016/j.jbiotec.2007.10.001
